Possible Homo sapiens genes, matched automatically to the figure's text: PTX3, MASP2, C2, C4B, C4A, C3, C6, C7, C9

Caption: Schematic diagram of the lectin pathway (Created with BioGDP.com)
Paper: Research progress on the lectin pathway of complement in IgA nephropathy. Xiaoqing Yu, et al. Front Immunol. 2026 Feb 27;17(NA). PMC12982443, F2
Pathway figure: Lectin pathway (Created with BioGDP
